3-oxo-(15Z,18Z,21Z,24Z,27Z)-triacontapentaenoyl-CoA (cpd40399) in ModelSEED biochemistry

formula C51H78N7O18P3S, charge -4; SMILES CC/C=C\C/C=C\C/C=C\C/C=C\C/C=C\CCCCCCCCCCCC(=O)CC(=O)SCCNC(=O)CCNC(=O)[C@H](O)C(C)(C)COP(=O)([O-])OP(=O)([O-])OC[C@H]1O[C@@H](n2cnc3c(N)ncnc32)[C@H](O)[C@@H]1OP(=O)([O-])[O-]; InChIKey JPTNEMJACWNTHI-PWNBCAMESA-J

Synonyms: (15Z,18Z,21Z,24Z,27Z)-3-ketotriacontapentaenoyl-CoA(4-); (15Z,18Z,21Z,24Z,27Z)-3-ketotriacontapentaenoyl-coenzyme A(4-); (15Z,18Z,21Z,24Z,27Z)-3-oxotriacontapentaenoyl-coenzyme A(4-); 3'-phosphonatoadenosine 5'-{3-[(3R)-3-hydroxy-2,2-dimethyl-4-({3-[(2-{[(15Z,18Z,21Z,24Z,27Z)-3-oxotriaconta-15,18,21,24,27-pentaenoyl]sulfanyl}ethyl)amino]-3-oxopropyl}amino)-4-oxobutyl] diphosphate}; 3-keto-C30:5(omega-3)-CoA(4-); 3-oxo-(15Z,18Z,21Z,24Z,27Z)-triacontapentaenoyl-CoA(4-); 3-oxo-15cis,18cis,21cis,24cis,27cis-triacontapentaenoyl-CoA(4-); 3-oxo-C30:5(omega-3)-CoA(4-)

ChEBI 74246

Formed in:
- H+ + Malonyl-CoA + (13Z,16Z,19Z,22Z,25Z)-octacosapentaenoyl-CoA <=> CoA + CO2 + 3-oxo-(15Z,18Z,21Z,24Z,27Z)-triacontapentaenoyl-CoA (rxn50552)
Consumed in:
- NADPH + H+ + 3-oxo-(15Z,18Z,21Z,24Z,27Z)-triacontapentaenoyl-CoA <=> NADP + (3R)-hydroxy-(15Z,18Z,21Z,24Z,27Z)-triacontapentaenoyl-CoA (rxn50997)